Type: synthetic organic

Targets:
- FFA1 receptor [FFAR1] (agonist, partial agonist, selective; pEC50 7.3; human; PMID 16702987)
- FFA4 receptor [FFAR4] (agonist, partial agonist; pEC50 5.5; human; PMID 16702987, 18827341)

Ligand: GW9508